A mathematical model

Compartments: default_compartment (size 1e-18); geometry (size 1e-12)

Species
- PKA_slash_R2C2 [geometry]: initial 0.5
- PKA_slash_PKA_minus_inhibitor [geometry]: initial 0.25
- PKA_slash_inhibited_minus_PKA [geometry]: initial 0
- PKA_slash_cAMP_dot_R2C2 [geometry]: initial 0
- PKA_slash_cAMP2_dot_R2C2 [geometry]: initial 0
- PKA_slash_cAMP3_dot_R2C2 [geometry]: initial 0
- PKA_slash_cAMP4_dot_R2C2 [geometry]: initial 0
- PKA_slash_cAMP4_dot_R2C [geometry]: initial 0
- PKA_slash_cAMP4_dot_R2 [geometry]: initial 0
- cAMP [geometry]: initial 0
- PKA_minus_active [geometry]: initial 0
- PKA_minus_active_slash_phosph_minus_PDE_slash_phosph_minus_PDE_cplx [geometry]: initial 0
- AC_slash_cAMP_minus_PDE [geometry]: initial 0.5
- AC_slash_cAMP_minus_PDE_slash_PDE_slash_PDE_cplx [geometry]: initial 0
- AC_slash_cAMP_minus_PDE_star_ [geometry]: initial 0
- AC_slash_cAMP_minus_PDE_star__slash_PDE_star__slash_PDE_star__cplx [geometry]: initial 0
- AC_slash_Gs_dot_AC [geometry]: initial 0
- AC_slash_AC [geometry]: initial 0.015
- GTP_dot_Ga [geometry]: initial 0
- Gs_slash_R [geometry]: initial 0.0833333
- Gs_slash_L_dot_R [geometry]: initial 0
- Gs_slash_GDP_dot_Gabc [geometry]: initial 1
- Gs_slash_L_dot_R_dot_GDP_dot_Gabc [geometry]: initial 0
- Gs_slash_GDP_dot_Ga [geometry]: initial 0
- Gs_slash_Gbg [geometry]: initial 0
- Gs_slash_R_dot_GDP_dot_Gabc [geometry]: initial 0
- AC_slash_ATP [geometry]: initial 5000; fixed. ATP is present in all cells between 2 and 10 mM. See Lehninger. It is assumed buffered since the metabolic activity will take care of its levels.
- AC_slash_AMP [geometry]: initial 1000; fixed. Assumed buffered to 1 mM. Value is irrelevant to simulation.
- Gs_slash_L [geometry]: initial 0.01; fixed. This ligand could be any of several which bind to the beta adrenergic receptor and other G-protein coupled receptors which activate AC. For the sake of argument, call it isoproterenol.

Reactions
1. PKA_slash_cAMP_minus_bind_minus_site_minus_B1: PKA_slash_R2C2 [geometry] + cAMP [geometry] <=> PKA_slash_cAMP_dot_R2C2 [geometry]
   rate = kf * PKA_slash_R2C2 * cAMP - kb * PKA_slash_cAMP_dot_R2C2
   with kf = 5.4e-11 litre^2 10^-6 mole^-1 second^-1, kb = 3.3e-11 litre second^-1
   Hasler et al FASEB J 6:2734-2741 1992 say Kd =1e-7M for type II, 5.6e-8 M for type I. Take mean which comes to 2e-13 #/cell Smith et al PNAS USA 78:3 1591-1595 1981 have better data. First kf/kb=2.1e7/M = 3.5e-5 (#/cell). Ogreid and Doskeland Febs Lett 129:2 287-292 1981 have figs suggesting time course of complete assoc is < 1 min.
2. PKA_slash_cAMP_minus_bind_minus_site_minus_B2: PKA_slash_cAMP_dot_R2C2 [geometry] + cAMP [geometry] <=> PKA_slash_cAMP2_dot_R2C2 [geometry]
   rate = kf * PKA_slash_cAMP_dot_R2C2 * cAMP - kb * PKA_slash_cAMP2_dot_R2C2
   with kf = 5.4e-11 litre^2 10^-6 mole^-1 second^-1, kb = 3.3e-11 litre second^-1
   For now let us set this to the same Km (1e-7M) as site B. This gives kf/kb = .7e-7M * 1e6 / (6e5^2) : 1/(6e5^2) = 2e-13:2.77e-12 Smith et al have better values. They say that this is cooperative, so the consts are now kf/kb =8.3e-4
3. PKA_slash_cAMP_minus_bind_minus_site_minus_A1: PKA_slash_cAMP2_dot_R2C2 [geometry] + cAMP [geometry] <=> PKA_slash_cAMP3_dot_R2C2 [geometry]
   rate = kf * PKA_slash_cAMP2_dot_R2C2 * cAMP - kb * PKA_slash_cAMP3_dot_R2C2
   with kf = 7.5e-11 litre^2 10^-6 mole^-1 second^-1, kb = 1.1e-10 litre second^-1
4. PKA_slash_cAMP_minus_bind_minus_site_minus_A2: cAMP [geometry] + PKA_slash_cAMP3_dot_R2C2 [geometry] <=> PKA_slash_cAMP4_dot_R2C2 [geometry]
   rate = kf * cAMP * PKA_slash_cAMP3_dot_R2C2 - kb * PKA_slash_cAMP4_dot_R2C2
   with kf = 7.5e-11 litre^2 10^-6 mole^-1 second^-1, kb = 3.25e-11 litre second^-1
5. PKA_slash_Release_minus_C1: PKA_slash_cAMP4_dot_R2C2 [geometry] <=> PKA_minus_active [geometry] + PKA_slash_cAMP4_dot_R2C [geometry]
   rate = kf * PKA_slash_cAMP4_dot_R2C2 - kb * PKA_minus_active * PKA_slash_cAMP4_dot_R2C
   with kf = 6e-11 litre second^-1, kb = 1.8e-11 litre^2 10^-6 mole^-1 second^-1
   This has to be fast, as the activation of PKA by cAMP is also fast. kf was 10
6. PKA_slash_Release_minus_C2: PKA_slash_cAMP4_dot_R2C [geometry] <=> PKA_minus_active [geometry] + PKA_slash_cAMP4_dot_R2 [geometry]
   rate = kf * PKA_slash_cAMP4_dot_R2C - kb * PKA_minus_active * PKA_slash_cAMP4_dot_R2
   with kf = 6e-11 litre second^-1, kb = 1.8e-11 litre^2 10^-6 mole^-1 second^-1
7. PKA_slash_inhib_minus_PKA: PKA_minus_active [geometry] + PKA_slash_PKA_minus_inhibitor [geometry] <=> PKA_slash_inhibited_minus_PKA [geometry]
   rate = kf * PKA_minus_active * PKA_slash_PKA_minus_inhibitor - kb * PKA_slash_inhibited_minus_PKA
   with kf = 6e-11 litre^2 10^-6 mole^-1 second^-1, kb = 1e-12 litre second^-1
   This has to be set to zero for matching the expts in vitro. In vivo we need to consider the inhibition though.
8. AC_slash_dephosph_minus_PDE: AC_slash_cAMP_minus_PDE_star_ [geometry] <=> AC_slash_cAMP_minus_PDE [geometry]
   rate = kf * AC_slash_cAMP_minus_PDE_star_ - kb * AC_slash_cAMP_minus_PDE
   with kf = 1e-13 litre second^-1, kb = 0 litre second^-1
   The rates for this are poorly constrained. In adipocytes (probably a different PDE) the dephosphorylation is complete within 15 min, but there are no intermediate time points so it could be much faster. Identity of phosphatase etc is still unknown.
9. AC_slash_Gs_minus_bind_minus_AC: AC_slash_AC [geometry] + GTP_dot_Ga [geometry] <=> AC_slash_Gs_dot_AC [geometry]
   rate = kf * AC_slash_AC * GTP_dot_Ga - kb * AC_slash_Gs_dot_AC
   with kf = 4.99998e-10 litre^2 10^-6 mole^-1 second^-1, kb = 1e-12 litre second^-1
   Half-max at around 3nM = kb/kf from fig 5 in Feinstein et al PNAS USA 88 10173-10177 1991 kf = kb/1800 = 5.56e-4 kb Ofer Jacobowitz thesis (Mount Sinai 1995) data indicates it is more like 2 nM.
10. Gs_slash_L_minus_bind_minus_R: Gs_slash_R [geometry] + Gs_slash_L [geometry] <=> Gs_slash_L_dot_R [geometry]
   rate = kf * Gs_slash_R * Gs_slash_L - kb * Gs_slash_L_dot_R
   with kf = 1.00002e-13 litre^2 10^-6 mole^-1 second^-1, kb = 1e-13 litre second^-1
   Ligand binding to receptor. From Gether et al JBC 270:28268-28275 (1995) the binding to the purified receptor is at about 1 uM, but the conformational change only happens at 30 uM. We\'ll take 1 uM for this, since it is already much weaker binding than to the R.Gs complex. The time-course from this paper appears remarkably slow, based on physiological data I estimate more like 10 sec.
11. Gs_slash_Activate_minus_Gs: Gs_slash_L_dot_R_dot_GDP_dot_Gabc [geometry] <=> Gs_slash_Gbg [geometry] + Gs_slash_L_dot_R [geometry] + GTP_dot_Ga [geometry]
   rate = kf * Gs_slash_L_dot_R_dot_GDP_dot_Gabc - kb * Gs_slash_Gbg * Gs_slash_L_dot_R * GTP_dot_Ga
   with kf = 2.5e-14 litre second^-1, kb = 0 litre^3 10^-6 mole^-2 second^-1
   This step combines several stages in GTP.Galpha release. From Berstein et al activation is at .35 - 0.7/min From Fay et al Biochem 30 5066-5075 1991 kf = .01/sec. From Brandt and Ross JBC 261(4):1656-1664 (1986) and Ransan et al Biochem J 283(2):519-524 (1992) rates around 2.5/min to 1.5/min are better.
12. Gs_slash_Trimerize_minus_Gs: Gs_slash_GDP_dot_Ga [geometry] + Gs_slash_Gbg [geometry] <=> Gs_slash_GDP_dot_Gabc [geometry]
   rate = kf * Gs_slash_GDP_dot_Ga * Gs_slash_Gbg - kb * Gs_slash_GDP_dot_Gabc
   with kf = 6e-12 litre^2 10^-6 mole^-1 second^-1, kb = 0 litre second^-1
   Negligible back-reaction.
13. Gs_slash_GTPase: GTP_dot_Ga [geometry] <=> Gs_slash_GDP_dot_Ga [geometry]
   rate = kf * GTP_dot_Ga - kb * Gs_slash_GDP_dot_Ga
   with kf = 6.6667e-14 litre second^-1, kb = 0 litre second^-1
   From Brandt and Ross JBC 261(4):1656-1664, rate is 4/min and is agonist independent. I treat this as irreversible.
14. Gs_slash_L_minus_bind_minus_R_dot_Gabc: Gs_slash_L [geometry] + Gs_slash_R_dot_GDP_dot_Gabc [geometry] <=> Gs_slash_L_dot_R_dot_GDP_dot_Gabc [geometry]
   rate = kf * Gs_slash_L * Gs_slash_R_dot_GDP_dot_Gabc - kb * Gs_slash_L_dot_R_dot_GDP_dot_Gabc
   with kf = 4.99998e-12 litre^2 10^-6 mole^-1 second^-1, kb = 1e-13 litre second^-1
   From Seifert et al Mol. Pharmacol 56:348-358 (1999) The EC50 for ISO is about 20 nM.
15. Gs_slash_R_minus_bind_minus_Gabc: Gs_slash_GDP_dot_Gabc [geometry] + Gs_slash_R [geometry] <=> Gs_slash_R_dot_GDP_dot_Gabc [geometry]
   rate = kf * Gs_slash_GDP_dot_Gabc * Gs_slash_R - kb * Gs_slash_R_dot_GDP_dot_Gabc
   with kf = 1.99998e-13 litre^2 10^-6 mole^-1 second^-1, kb = 1e-13 litre second^-1
   Receptor binding to Gs. Scale it to the same slow rates described by Fay et al for L.R to L.R.G. From detailed balance, Kd is 50.
16. Gs_slash_L_dot_R_minus_bind_minus_Gabc: Gs_slash_GDP_dot_Gabc [geometry] + Gs_slash_L_dot_R [geometry] <=> Gs_slash_L_dot_R_dot_GDP_dot_Gabc [geometry]
   rate = kf * Gs_slash_GDP_dot_Gabc * Gs_slash_L_dot_R - kb * Gs_slash_L_dot_R_dot_GDP_dot_Gabc
   with kf = 1.00002e-11 litre^2 10^-6 mole^-1 second^-1, kb = 1e-13 litre second^-1
   See Fay et al Biochem 30 5066-5075 1991. kf is 0.01/sec but does not account for Gs levels. kb is 0.0001/sec. The fraction of RG is about 50%, so we can estimate Kd at about the same as for Gs basal levels. This rate has to be faster since it has to feed GTP.Ga into the system faster than the GTPase. Waldhoer et al Mol Pharmacol 53:808-818 1988 say affinity for A1adenosine/Gi is 10 nM.
17. PKA_minus_active_slash_phosph_minus_PDE_1: AC_slash_cAMP_minus_PDE [geometry] + PKA_minus_active [geometry] <=> PKA_minus_active_slash_phosph_minus_PDE_slash_phosph_minus_PDE_cplx [geometry]
   rate = k1 * AC_slash_cAMP_minus_PDE * PKA_minus_active - k2 * PKA_minus_active_slash_phosph_minus_PDE_slash_phosph_minus_PDE_cplx
   with k1 = 6e-12 litre^2 10^-6 mole^-1 second^-1, k2 = 3.6e-11 litre second^-1
   See Bramson et al CRC crit rev Biochem 15:2 93-124. The rates there are for peptide substrates and too fast. Scaled down by a factor of 3 as per Cohen et al FEBS Lett 76:182-86 (1977).
18. PKA_minus_active_slash_phosph_minus_PDE_2: PKA_minus_active_slash_phosph_minus_PDE_slash_phosph_minus_PDE_cplx [geometry] => AC_slash_cAMP_minus_PDE_star_ [geometry] + PKA_minus_active [geometry]
   rate = k3 * PKA_minus_active_slash_phosph_minus_PDE_slash_phosph_minus_PDE_cplx
   with k3 = 9e-12 litre second^-1
19. AC_slash_cAMP_minus_PDE_slash_PDE_1: cAMP [geometry] + AC_slash_cAMP_minus_PDE [geometry] <=> AC_slash_cAMP_minus_PDE_slash_PDE_slash_PDE_cplx [geometry]
   rate = k1 * cAMP * AC_slash_cAMP_minus_PDE - k2 * AC_slash_cAMP_minus_PDE_slash_PDE_slash_PDE_cplx
   with k1 = 2.52e-12 litre^2 10^-6 mole^-1 second^-1, k2 = 4e-11 litre second^-1
   Best rates are from Conti et al Biochem 34 7979-7987 1995. Though these are for the Sertoli cell form, it looks like they carry nicely into alternatively spliced brain form. See Sette et al JBC 269:28 18271-18274 Km ~2 uM, Vmax est ~ 10 umol/min/mg for pure form. Brain protein is 93 kD but this was 67. So k3 ~10, k2 ~40, k1 ~4.2e-6
20. AC_slash_cAMP_minus_PDE_slash_PDE_2: AC_slash_cAMP_minus_PDE_slash_PDE_slash_PDE_cplx [geometry] => AC_slash_cAMP_minus_PDE [geometry]
   rate = k3 * AC_slash_cAMP_minus_PDE_slash_PDE_slash_PDE_cplx
   with k3 = 1e-11 litre second^-1
21. AC_slash_cAMP_minus_PDE_star__slash_PDE_star__1: cAMP [geometry] + AC_slash_cAMP_minus_PDE_star_ [geometry] <=> AC_slash_cAMP_minus_PDE_star__slash_PDE_star__slash_PDE_star__cplx [geometry]
   rate = k1 * cAMP * AC_slash_cAMP_minus_PDE_star_ - k2 * AC_slash_cAMP_minus_PDE_star__slash_PDE_star__slash_PDE_star__cplx
   with k1 = 5.04e-12 litre^2 10^-6 mole^-1 second^-1, k2 = 8e-11 litre second^-1
   This form has about twice the activity of the unphosphorylated form. See Sette et al JBC 269:28 18271-18274 1994. We\'ll ignore cGMP effects for now.
22. AC_slash_cAMP_minus_PDE_star__slash_PDE_star__2: AC_slash_cAMP_minus_PDE_star__slash_PDE_star__slash_PDE_star__cplx [geometry] => AC_slash_cAMP_minus_PDE_star_ [geometry]
   rate = k3 * AC_slash_cAMP_minus_PDE_star__slash_PDE_star__slash_PDE_star__cplx
   with k3 = 2e-11 litre second^-1
23. AC_slash_Gs_dot_AC_slash_cyclase: AC_slash_ATP [geometry] => cAMP [geometry]
   modifier: AC_slash_Gs_dot_AC [geometry] (raises the rate)
   rate = kcat * AC_slash_Gs_dot_AC * AC_slash_ATP / (Km + AC_slash_ATP)
   with kcat = 1.8e-11 litre second^-1, Km = 20 litre^-1 10^-6 mole
   See Feinstein et al PNAS 88:10173-10177, Jacobowitz et al JBC 286(6):3829-3832 Smigel, JBC 261(4):1976-1982 (1986)

This is Bhalla2002_cAMP_pathway (BioModels MODEL9077438479).

Publication: PMID 11665614